azoxystrobin
Danio rerio, Comparative Toxicogenomics Database, MeSH C087670

Azoxystrobin results in increased expression of mRNA:
- baxa, casp9, tp53 (PMID 31600620)
- cyp17a1, hsd17b1, hsd3b2 (PMID 30615409)

Azoxystrobin affects the expression of mRNA:
- cyp19a1a, cyp19a1b, vtg1, vtg2 (PMID 30615409)

Effects on cell and tissue processes:
- azoxystrobin affects bone development, in Embryo, Nonmammalian, Spine (PMID 30615409)
- azoxystrobin results in decreased cellular respiration, in Embryo, Nonmammalian (PMID 33360065)
- azoxystrobin results in increased cysteine-type endopeptidase activity, in Embryo, Nonmammalian (PMID 31600620)
- azoxystrobin affects embryo development, in Embryo, Nonmammalian (PMID 30615409, 31600620)
- azoxystrobin affects embryo development, in Embryo, Nonmammalian, Yolk Sac (PMID 30615409)
- azoxystrobin affects embryo development, in Embryo, Nonmammalian, Pericardium (PMID 30615409)
- azoxystrobin results in decreased embryo development, in Embryo, Nonmammalian (PMID 33360065)
- azoxystrobin affects estrogen metabolic process, in Embryo, Nonmammalian (PMID 30615409)
- [azoxystrobin affects estrogen metabolic process] which affects the abundance of Estradiol, in Embryo, Nonmammalian (PMID 30615409)
- azoxystrobin results in decreased exploration behavior, in Embryo, Nonmammalian (PMID 31600620)
- azoxystrobin affects female gonad development, in Embryo, Nonmammalian, Ovary (PMID 30615409)
- azoxystrobin affects hatching, in Embryo, Nonmammalian (PMID 33548355)
- azoxystrobin results in decreased hatching, in Embryo, Nonmammalian (PMID 30615409, 33360065)
- azoxystrobin affects larval development (PMID 33548355)
- azoxystrobin results in increased larval locomotory behavior, in Embryo, Nonmammalian (PMID 33360065)
- azoxystrobin affects male gonad development, in Embryo, Nonmammalian, Testis (PMID 30615409)
- azoxystrobin affects oogenesis, in Embryo, Nonmammalian, Ovary (PMID 30615409)
- azoxystrobin affects oxygen metabolic process, in Embryo, Nonmammalian (PMID 31600620)
- [azoxystrobin affects oxygen metabolic process] which results in decreased metabolism of Oxygen, in Embryo, Nonmammalian (PMID 31600620)
- azoxystrobin results in decreased parturition, in Embryo, Nonmammalian (PMID 30615409)
- azoxystrobin affects pericardium development, in Embryo, Nonmammalian, Pericardium (PMID 30615409)
- azoxystrobin affects sex determination, in Embryo, Nonmammalian (PMID 30615409)
- azoxystrobin affects spermatogenesis, in Embryo, Nonmammalian, Testis (PMID 30615409)
- azoxystrobin affects testosterone biosynthetic process, in Embryo, Nonmammalian (PMID 30615409)
- [azoxystrobin affects testosterone biosynthetic process] which affects the abundance of Testosterone, in Embryo, Nonmammalian (PMID 30615409)
